UDP-Gal:alpha-D-GlcNAc-diphosphoundecaprenol beta-1,4-galactosyltransferase
KEGG ortholog K21364
Symbol: wfeD
EC: 2.4.1.304

[Functional classification]
  KEGG Orthology (KO) > Brite Hierarchies > Protein families: metabolism > Lipopolysaccharide biosynthesis proteins
  Enzymes > 2. Transferases > 2.4  Glycosyltransferases > 2.4.1  Hexosyltransferases > 2.4.1.304  UDP-Gal:alpha-D-GlcNAc-diphosphoundecaprenol beta-1,4-galactosyltransferase
  Lipopolysaccharide biosynthesis proteins > O-antigen repeat unit

[Cross-references]
  CAZy: GT26

[References]
  Xu C et al. Biochemical characterization of UDP-Gal:GlcNAc-pyrophosphate-lipid beta-1,4-Galactosyltransferase WfeD, a new enzyme from Shigella boydii type 14 that catalyzes the second step in O-antigen repeating-unit synthesis. J Bacteriol 193:449-59 (2011) doi:10.1128/JB.00737-10
